cis-9, trans-11-conjugated linoleic acid
Homo sapiens, Comparative Toxicogenomics Database, MeSH C503589

Interactions in context:
- bisphenol A diglycidyl ether inhibits the reaction [[cis-9, trans-11-conjugated linoleic acid co-treated with trans-10,cis-12-conjugated linoleic acid] results in increased expression of PPARG protein] (PMID 36875279)
- [cis-9, trans-11-conjugated linoleic acid co-treated with trans-10,cis-12-conjugated linoleic acid] results in increased expression of PPARG protein (PMID 36875279)

Effects on cell and tissue processes:
- [cis-9, trans-11-conjugated linoleic acid co-treated with trans-10,cis-12-conjugated linoleic acid] results in increased apoptotic process, in HCT116 Cells (PMID 36875279)
- [cis-9, trans-11-conjugated linoleic acid co-treated with trans-10,cis-12-conjugated linoleic acid co-treated with bisphenol A diglycidyl ether] results in decreased cellular metabolic process, in HCT116 Cells (PMID 36875279)
- [cis-9, trans-11-conjugated linoleic acid co-treated with trans-10,cis-12-conjugated linoleic acid] results in decreased cellular metabolic process, in HCT116 Cells (PMID 36875279)
- [[cis-9, trans-11-conjugated linoleic acid co-treated with trans-10,cis-12-conjugated linoleic acid] affects mitotic cell cycle process] which results in increased G0 to G1 transition, in HCT116 Cells (PMID 36875279)
- [[cis-9, trans-11-conjugated linoleic acid co-treated with trans-10,cis-12-conjugated linoleic acid co-treated with bisphenol A diglycidyl ether] affects mitotic cell cycle process] which results in increased G0 to G1 transition, in HCT116 Cells (PMID 36875279)
- [cis-9, trans-11-conjugated linoleic acid co-treated with trans-10,cis-12-conjugated linoleic acid] affects glucose import, in HCT116 Cells (PMID 36875279)
- [[cis-9, trans-11-conjugated linoleic acid co-treated with trans-10,cis-12-conjugated linoleic acid] affects glucose import] which results in decreased import of Deoxyglucose, in HCT116 Cells (PMID 36875279)
- [cis-9, trans-11-conjugated linoleic acid co-treated with trans-10,cis-12-conjugated linoleic acid co-treated with bisphenol A diglycidyl ether] affects glucose import, in HCT116 Cells (PMID 36875279)
- [[cis-9, trans-11-conjugated linoleic acid co-treated with trans-10,cis-12-conjugated linoleic acid co-treated with bisphenol A diglycidyl ether] affects glucose import] which results in decreased import of Deoxyglucose, in HCT116 Cells (PMID 36875279)
- [cis-9, trans-11-conjugated linoleic acid co-treated with trans-10,cis-12-conjugated linoleic acid] inhibits the reaction [[bisphenol A diglycidyl ether affects glucose import] which results in increased import of Deoxyglucose], in HCT116 Cells (PMID 36875279)
- [cis-9, trans-11-conjugated linoleic acid co-treated with trans-10,cis-12-conjugated linoleic acid] affects mitotic cell cycle process, in HCT116 Cells (PMID 36875279)
- [cis-9, trans-11-conjugated linoleic acid co-treated with trans-10,cis-12-conjugated linoleic acid co-treated with bisphenol A diglycidyl ether] affects mitotic cell cycle process, in HCT116 Cells (PMID 36875279)
- [cis-9, trans-11-conjugated linoleic acid co-treated with trans-10,cis-12-conjugated linoleic acid] affects NAD metabolic process, in HCT116 Cells (PMID 36875279)
- [[cis-9, trans-11-conjugated linoleic acid co-treated with trans-10,cis-12-conjugated linoleic acid] affects NAD metabolic process] which results in decreased abundance of NAD, in HCT116 Cells (PMID 36875279)
- [cis-9, trans-11-conjugated linoleic acid co-treated with trans-10,cis-12-conjugated linoleic acid co-treated with bisphenol A diglycidyl ether] affects NAD metabolic process, in HCT116 Cells (PMID 36875279)
- [[cis-9, trans-11-conjugated linoleic acid co-treated with trans-10,cis-12-conjugated linoleic acid co-treated with bisphenol A diglycidyl ether] affects NAD metabolic process] which results in increased abundance of NAD, in HCT116 Cells (PMID 36875279)
- [cis-9, trans-11-conjugated linoleic acid co-treated with trans-10,cis-12-conjugated linoleic acid] affects prostaglandin metabolic process, in HCT116 Cells (PMID 36875279)
- [[cis-9, trans-11-conjugated linoleic acid co-treated with trans-10,cis-12-conjugated linoleic acid] affects prostaglandin metabolic process] which results in decreased abundance of Dinoprostone, in HCT116 Cells (PMID 36875279)
- [cis-9, trans-11-conjugated linoleic acid co-treated with trans-10,cis-12-conjugated linoleic acid co-treated with bisphenol A diglycidyl ether] affects prostaglandin metabolic process, in HCT116 Cells (PMID 36875279)
- [[cis-9, trans-11-conjugated linoleic acid co-treated with trans-10,cis-12-conjugated linoleic acid co-treated with bisphenol A diglycidyl ether] affects prostaglandin metabolic process] which affects the abundance of Dinoprostone, in HCT116 Cells (PMID 36875279)
- [cis-9, trans-11-conjugated linoleic acid co-treated with trans-10,cis-12-conjugated linoleic acid] affects regulation of mitochondrial membrane potential, in HCT116 Cells, Mitochondria (PMID 36875279)
